Secondary metabolite biosynthesis in Hapsidospora irregularis

Class: Secondary metabolite biosynthesis

Member: Diels-Alderase tas3, gene tas3, UniProt A0A0F7GGT4, EC 5.5.1.-
  (2S)-3-[(2S)-3,5-dioxo-4-[(2E,4R,6R,8E,10E,12E)-4,6,12-trimethyltetradeca-2,8,10,12-tetraenoyl]pyrrolidin-2-yl]-2-hydroxy-2-methylpropanoate => sch 210972 [RHEA:67268] PMID:25885659
  (2R)-3-[(2S)-3,5-dioxo-4-[(2E,4R,6R,8E,10E,12E)-4,6,12-trimethyltetradeca-2,8,10,12-tetraenoyl]pyrrolidin-2-yl]-2-hydroxy-2-methylpropanoate => sch 210971 [RHEA:67320] PMID:25885659
  Evidence for the pathway: experimental (PMID:25885659)
Member: 4-hydroxy-4-methyl-2-oxoglutarate aldolase tasA, gene tasA, UniProt A0A0F7GG11, EC 4.1.3.17
  2 pyruvate => 4-hydroxy-4-methyl-2-oxoglutarate [RHEA:22748] PMID:25885659
  Cofactors: Co(2+), Mn(2+), Zn(2+), Fe(2+), Mg(2+)
  Function: 4-hydroxy-4-methyl-2-oxoglutarate aldolase; part of the gene cluster that mediates the biosynthesis of the tetramic acids Sch210971 and Sch210972, potential anti-HIV fungal natural product that contain a decalin core (PubMed:25885659). The PKS module of tasS together with the enoylreductase tasC catalyze the formation of the polyketide unit which is then conjugated to 4-hydroxyl-4-methyl glutamate (HMG) by the condensation domain of the tasS NRPS module (PubMed:25885659). One unique structural feature of Sch210971 and Sch210972 is the tetramic acid motif proposed to be derived from the non-proteinogenic amino acid HMG, by a Dieckmann-type condensation catalyzed by the reductase domain of tasS (PubMed:25885659). The aldolase tasA catalyzes the aldol condensation of 2 molecules of pyruvic acid to yield the intermediate 4-hydroxyl-4-methyl-2-oxoglutarate (HMOG), which can then be stereoselectively transaminated, may be by tasG, to form HMG (PubMed:25885659). The Diels-Alderase tas3 then uses the Dieckmann product of tasS as substrate and catalyzes the Diels-Alder cycloaddition to form the decalin ring of Sch210971 and Sch210972 (PubMed:25885659).
  Evidence for the pathway: experimental (PMID:25885659)
Member: Trans-enoyl reductase tasC, gene tasC, UniProt A0A0F7GFI5, EC 1.-.-.-
  (2S,4S)-4-hydroxy-4-methylglutamate + 8 malonyl-CoA + 3 S-adenosyl-L-methionine + 8 NADPH + ATP + 11 H(+) => (2S)-3-[(2S)-3,5-dioxo-4-[(2E,4R,6R,8E,10E,12E)-4,6,12-trimethyltetradeca-2,8,10,12-tetraenoyl]pyrrolidin-2-yl]-2-hydroxy-2-methylpropanoate + AMP + 3 S-adenosyl-L-homocysteine + 8 CO2 + diphosphate + 8 NADP(+) + 8 CoA + 6 H2O [RHEA:67264] PMID:25885659
  (2S,4R)-4-hydroxy-4-methylglutamate + 8 malonyl-CoA + 3 S-adenosyl-L-methionine + 8 NADPH + ATP + 11 H(+) => (2R)-3-[(2S)-3,5-dioxo-4-[(2E,4R,6R,8E,10E,12E)-4,6,12-trimethyltetradeca-2,8,10,12-tetraenoyl]pyrrolidin-2-yl]-2-hydroxy-2-methylpropanoate + AMP + 3 S-adenosyl-L-homocysteine + 8 CO2 + diphosphate + 8 NADP(+) + 8 CoA + 6 H2O [RHEA:67316] PMID:25885659
  Function: Trans-enoyl reductase; part of the gene cluster that mediates the biosynthesis of the tetramic acids Sch210971 and Sch210972, potential anti-HIV fungal natural product that contain a decalin core (PubMed:25885659). The PKS module of tasS together with the enoylreductase tasC catalyze the formation of the polyketide unit which is then conjugated to 4-hydroxyl-4-methyl glutamate (HMG) by the condensation domain of the tasS NRPS module (PubMed:25885659). One unique structural feature of Sch210971 and Sch210972 is the tetramic acid motif proposed to be derived from the non-proteinogenic amino acid HMG, by a Dieckmann-type condensation catalyzed by the reductase domain of tasS (PubMed:25885659). The aldolase tasA catalyzes the aldol condensation of 2 molecules of pyruvic acid to yield the intermediate 4-hydroxyl-4-methyl-2-oxoglutarate (HMOG), which can then be stereoselectively transaminated, may be by tasG, to form HMG (PubMed:25885659). The Diels-Alderase tas3 then uses the Dieckmann product of tasS as substrate and catalyzes the Diels-Alder cycloaddition to form the decalin ring of Sch210971 and Sch210972 (PubMed:25885659).
  Evidence for the pathway: experimental (PMID:25885659)
Member: Aminotransferase tasG, gene tasG, UniProt A0A0F7CUE9, EC 2.6.1.-
  Cofactors: pyridoxal 5'-phosphate
  Function: Aminotransferase; part of the gene cluster that mediates the biosynthesis of the tetramic acids Sch210971 and Sch210972, potential anti-HIV fungal natural product that contain a decalin core (PubMed:25885659). The PKS module of tasS together with the enoylreductase tasC catalyze the formation of the polyketide unit which is then conjugated to 4-hydroxyl-4-methyl glutamate (HMG) by the condensation domain of the tasS NRPS module (PubMed:25885659). One unique structural feature of Sch210971 and Sch210972 is the tetramic acid motif proposed to be derived from the non-proteinogenic amino acid HMG, by a Dieckmann-type condensation catalyzed by the reductase domain of tasS (PubMed:25885659). The aldolase tasA catalyzes the aldol condensation of 2 molecules of pyruvic acid to yield the intermediate 4-hydroxyl-4-methyl-2-oxoglutarate (HMOG), which can then be stereoselectively transaminated, may be by tasG, to form HMG (PubMed:25885659). The Diels-Alderase tas3 then uses the Dieckmann product of tasS as substrate and catalyzes the Diels-Alder cycloaddition to form the decalin ring of Sch210971 and Sch210972 (PubMed:25885659).
  Evidence for the pathway: curator inference (PMID:25885659)
Member: Hybrid PKS-NRPS synthetase tasS, gene tasS, UniProt A0A0F7GFS4, EC 2.3.1.-, 6.3.2.-
  (2S,4S)-4-hydroxy-4-methylglutamate + 8 malonyl-CoA + 3 S-adenosyl-L-methionine + 8 NADPH + ATP + 11 H(+) => (2S)-3-[(2S)-3,5-dioxo-4-[(2E,4R,6R,8E,10E,12E)-4,6,12-trimethyltetradeca-2,8,10,12-tetraenoyl]pyrrolidin-2-yl]-2-hydroxy-2-methylpropanoate + AMP + 3 S-adenosyl-L-homocysteine + 8 CO2 + diphosphate + 8 NADP(+) + 8 CoA + 6 H2O [RHEA:67264] PMID:25885659
  Evidence for the pathway: experimental (PMID:25885659)
